MNXR156610: EX M01238

Reaction: (9Z)-heptadecenoic acid [side 1] = (9Z)-heptadecenoic acid [side 2]
Mass and charge balanced. Transport between compartments.
Compounds:
- (9Z)-heptadecenoic acid (MNXM153514; chebi:84328), C17H32O2, charge 0, SMILES CCCCCCC/C=C\CCCCCCCC(=O)O

The same reaction in each source database:
- BiGG EX_M01238_e (EX M01238): 9Z-Heptadecenoic Acid [model boundary] = 9Z-Heptadecenoic Acid [extracellular]
- BiGG HMR_0244 (HMR 0244): 9Z-Heptadecenoic Acid [cytosol] = 9Z-Heptadecenoic Acid [extracellular]
- VMH HMR_0244: (Z)-9-Heptadecenoic acid [extracellular] => (Z)-9-Heptadecenoic acid [cytosol]
- VMH HMR_9760: (Z)-9-Heptadecenoic acid [lysosome] => (Z)-9-Heptadecenoic acid [cytosol]
